One subsystem of OptFlux repository model iJW145, a genome-scale metabolic model of Mycoplasmoides pneumoniae M129: 24 reactions and 14 genes.
The model file names no subsystems; reactions are grouped by the subsystem or pathway that their identifiers have in BiGG, VMH, KEGG or MetaCyc, so a group may be only a fragment of its pathway.

- ATP + CMP <-> CDP + ADP in the cytosol. ATP:CMP phosphotransferase, encoded by MPN476. KEGG R00512.
- Reduced thioredoxin + CDP -> dCDP + Oxidized thioredoxin + H2O in the cytosol. RNDR3, encoded by MPN322 and MPN323 and MPN324. KEGG R02024.
- ATP + dCMP <-> dCDP + ADP in the cytosol. ATP:dCMP phosphotransferase, encoded by MPN476. KEGG R01665.
- Oxidized thioredoxin + H+ + NADPH <-> Reduced thioredoxin + NADP+ in the cytosol. TRDR, encoded by MPN240. KEGG R02016.
- UDP + Reduced thioredoxin -> Oxidized thioredoxin + dUDP + H2O in the cytosol. RNDR4, encoded by MPN322 and MPN323 and MPN324. KEGG R02018.
- ATP + dUMP <-> dUDP + ADP in the cytosol. ATP:dUMP phosphotransferase, encoded by MPN006. KEGG R02098.
- CMP + H2O -> Orthophosphate + Cytidine in the cytosol. Cytidine-5'-monophosphate phosphohydrolase, no gene assigned. KEGG R00511.
- Cytidine + H2O -> Uridine + NH3 in the cytosol. Cytidine aminohydrolase, encoded by MPN065. KEGG R01878.
- Orthophosphate + 2 H+ + Uridine <-> Uracil + D-Ribose 1-phosphate in the cytosol. Uridine:orthophosphate ribosyltransferase, encoded by MPN064. KEGG R01876.
- Orthophosphate + Deoxyuridine <-> 2-Deoxy-D-ribose 1-phosphate + Uracil in the cytosol. Deoxyuridine:orthophosphate ribosyltransferase, encoded by MPN064. KEGG R02484.
- Pyrophosphate + UMP <-> Uracil + 5-Phospho-alpha-D-ribose 1-diphosphate in the cytosol. UMP:pyrophosphate phosphoribosyltransferase, encoded by MPN033. KEGG R00966.
- Orthophosphate + Thymidine <-> 2-Deoxy-D-ribose 1-phosphate + Thymine in the cytosol. Thymidine:orthophosphate deoxyribosyltransferase, encoded by MPN064. KEGG R01570.
- ATP + Uridine -> H+ + ADP + UMP in the cytosol. ATP:uridine 5'-phosphotransferase, encoded by MPN561. KEGG R00964.
- ATP + UMP <-> UDP + ADP in the cytosol. ATP:UMP phosphotransferase, encoded by MPN632. KEGG R00158.
- UMP + H2O -> Orthophosphate + Uridine in the cytosol. Uridine 5'-monophosphate phosphohydrolase, no gene assigned. KEGG R00963.
- ATP + Cytidine -> H+ + CMP + ADP in the cytosol. ATP:cytidine 5'-phosphotransferase, encoded by MPN561. KEGG R00513.
- dTMP + ATP <-> ADP + dTDP in the cytosol. ATP:dTMP phosphotransferase, encoded by MPN006. KEGG R02094.
- dUMP + 5,10-Methylenetetrahydrofolate <-> Dihydrofolate + dTMP in the cytosol. 5,10-Methylenetetrahydrofolate:dUMP C-methyltransferase, encoded by MPN320. KEGG R02101.
- dTMP + H2O -> Orthophosphate + Thymidine in the cytosol. Thymidylate 5'-phosphohydrolase, no gene assigned. KEGG R01569.
- ATP + Thymidine -> dTMP + H+ + ADP in the cytosol. ATP:thymidine 5'-phosphotransferase, encoded by MPN044. KEGG R01567.
- ATP + Deoxycytidine -> H+ + ADP + dCMP in the cytosol. ATP:deoxycitidine 5'-phosphotransferase, encoded by MPN386. KEGG R01666.
- dCMP + H2O -> Orthophosphate + Deoxycytidine in the cytosol. 2'-Deoxycytidine 5'-monophosphate phosphohydrolase, no gene assigned. KEGG R01664.
- Deoxycytidine + H2O -> Deoxyuridine + NH3 in the cytosol. Deoxycytidine aminohydrolase, encoded by MPN065. KEGG R01878.
- ATP + Deoxyuridine -> dUMP + H+ + ADP in the cytosol. ATP:deoxyuridine 5'-phosphotransferase, encoded by MPN044. KEGG R02099.

Genes: MPN240, MPN006, MPN320, MPN476, MPN064, MPN033, MPN632, MPN322, MPN323, MPN324, MPN386, MPN065, MPN561, MPN044

Subsystem: Pyrimidine metabolism